Proteomic Investigation of Molecular Mechanisms in Response to PEG-Induced Drought Stress in Soybean Roots
Proteomic Investigation of Molecular Mechanisms in Response to PEG-Induced Drought Stress in Soybean Roots. Ying Zhou, et al. Plants (Basel). 2022 May;11(9):1173. PMC9100407, F9

Three metabolic pathways (i.e., carbohydrate pathway, glycolytic pathway, and tricarboxylic acid pathway) in soybean roots under drought stress. Enzymes showing up-regulation and down-regulation are indicated in red and blue, respectively. CES, cellulose synthase; G-1-PG, glucose-1-phosphate guanylyltransferase; SUS, surcose synthase; UGP2, UTP-glucose-1-phosphate uridylyltransferase; PGM, phosphoglucomutase; GPI, glucose-6-phosphate isomerase; ALDO, fructose-bisphosphate aldolase; PGK, phosphoglycerate kinase; PGAM, 2,3-bisphosphoglycerate-dependent phosphoglycerate mutase; PK, pyruvate kinase; aceE, pyruvate dehydrogenase E1; DLAT, dihydrolipoamide acetyltransferase; PC, pyruvate carboxylase; MDH1, malate dehydrogenase; fumA, fumarate hydratase; SDHA, succinate dehydrogenase (ubiquinone) flavoprotein; sucD, succinyl-CoA synthetase; sucL, succinyl-CoA ligase; a-keDC, a-ketoglutarate dehydrogenase complex; IDH1, isocitrate dehydrogenase; 6PGD, 6-phosphogluconate dehydrogenase; ACO, aconitate hydratase; CS, citrate synthase.

Automatic matches of the figure's words to Homo sapiens gene names (unchecked): PC, MDH1, SDHA, CS, DLAT, UGP2, GPI, IDH1
